Relations of Homo sapiens HLF in Comparative Toxicogenomics Database, through Pathway Commons
This database curates links between chemicals and genes. Its gene-to-gene pairs are inferred by rule, often only because both genes are linked to the same chemical, so the cited papers may not show a direct effect.

HLF changes the state of CASP1 [PMID 18403674, 18604214, 23263486]; CCL2 [PMID 19158351, 23263486]; IL1B [PMID 18403674, 18604214, 21051542, 23263486, 36850003]; IL1RN [PMID 23263486, 36850003]; IL6 [PMID 23263486, 36850003]; PARP1 [PMID 23263486, 31152818]; PYCARD [PMID 23263486, 29960001]; TGFB1 [PMID 23263486, 27542954].
HLF controls production of 7,9-dihydro-1H-purine-2,6,8(3H)-trione [PMID 23263486].
HLF is affected by (-)-demecolcine [PMID 23649840]; 17beta-estradiol [PMID 20106945, 31614463]; 2,3,7,8-tetrachlorodibenzodioxine [PMID 19465110, 19770486, 20106945, 21632981, 24058054, 32109520]; 8-Br-cAMP [PMID 22079614]; Aflatoxin B2 alpha [PMID 30157460]; CGP 52608 [PMID 28238834]; Lactic Acid [PMID 30851411]; Selenium [PMID 19244175]; Silver [PMID 26014281]; Vincristine [PMID 23649840]; acrylamide [PMID 32763439]; aflatoxin B1 [PMID 19770486, 20106945, 22100608, 27153756, 30157460]; benzo[a]pyrene [PMID 27901495, 30157460, 32234424]; bisphenol A [PMID 31601247, 31715268]; butanal [PMID 26079696]; calcitriol [PMID 21592394]; cisplatin [PMID 27392435]; copper(II) sulfate [PMID 19549813]; cyclosporin A [PMID 20106945, 25562108]; doxorubicin [PMID 29803840]; ethyl methanesulfonate [PMID 23649840]; fonofos [PMID 22847954]; formaldehyde [PMID 23649840]; fulvestrant [PMID 31601247]; geraniol [PMID 27683099].
HLF is affected by hydroquinone O-beta-D-glucopyranoside [PMID 17103032]; kojic acid [PMID 16595896]; methyl methanesulfonate [PMID 23649840]; nickel atom [PMID 24768652]; paracetamol [PMID 26690555, 33387578]; parathion [PMID 22847954]; phenobarbital [PMID 19159669, 23091169]; potassium chromate [PMID 22714537]; quercetin [PMID 21632981]; rotenone [PMID 29955902]; terbufos [PMID 22847954]; testosterone [PMID 21592394]; urethane [PMID 28818685]; valproic acid [PMID 25979313, 28001369, 29154799]; zoledronic acid [PMID 24714768].
HLF is in a complex with RORA.